phenylalanine--tRNA ligase
Rhea reaction RHEA:19413 (part 2 of 4)

- Corynebacterium glutamicum (strain ATCC 13032 / DSM 20300 / JCM 1318 / BCRC 11384 / CCUG 27702 / LMG 3730 / NBRC 12168 / NCIMB 10025 / NRRL B-2784 / 534): pheT, Phenylalanine--tRNA ligase beta subunit (Q8NQN6; by sequence model); pheS, Phenylalanine--tRNA ligase alpha subunit (Q8NQN7; by sequence model)
- Corynebacterium jeikeium (strain K411): pheT, Phenylalanine--tRNA ligase beta subunit (Q4JW05; by sequence model); pheS, Phenylalanine--tRNA ligase alpha subunit (Q4JW06; by sequence model)
- Coxiella burnetii (strain CbuG_Q212) (Coxiella burnetii (strain Q212)): pheS, Phenylalanine--tRNA ligase alpha subunit (B6IZG0; by sequence model)
- Coxiella burnetii (strain CbuK_Q154) (Coxiella burnetii (strain Q154)): pheS, Phenylalanine--tRNA ligase alpha subunit (B6J7X7; by sequence model)
- Coxiella burnetii (strain Dugway 5J108-111): pheS, Phenylalanine--tRNA ligase alpha subunit (A9KGB7; by sequence model)
- Coxiella burnetii (strain RSA 331 / Henzerling II): pheS, Phenylalanine--tRNA ligase alpha subunit (A9N8K1; by sequence model)
- Coxiella burnetii (strain RSA 493 / Nine Mile phase I): pheS, Phenylalanine--tRNA ligase alpha subunit (Q83C14; by sequence model); pheT, Phenylalanine--tRNA ligase beta subunit (Q83C15; by sequence model)
- Cronobacter sakazakii (strain ATCC BAA-894) (Enterobacter sakazakii): pheS, Phenylalanine--tRNA ligase alpha subunit (A7MNY9; by sequence model)
- Cupriavidus metallidurans (strain ATCC 43123 / DSM 2839 / NBRC 102507 / CH34) (Ralstonia metallidurans): pheS, Phenylalanine--tRNA ligase alpha subunit (Q1LP76; by sequence model)
- Cupriavidus necator (strain ATCC 17699 / DSM 428 / KCTC 22496 / NCIMB 10442 / H16 / Stanier 337) (Ralstonia eutropha): pheS, Phenylalanine--tRNA ligase alpha subunit (Q0KBY9; by sequence model)
- Cupriavidus pinatubonensis (strain JMP 134 / LMG 1197) (Cupriavidus necator (strain JMP 134)): pheT, Phenylalanine--tRNA ligase beta subunit (Q472N3; by sequence model); pheS, Phenylalanine--tRNA ligase alpha subunit (Q472N4; by sequence model)
- Cupriavidus taiwanensis (strain DSM 17343 / BCRC 17206 / CCUG 44338 / CIP 107171 / LMG 19424 / R1) (Ralstonia taiwanensis (strain LMG 19424)): pheS, Phenylalanine--tRNA ligase alpha subunit (B3R4J5; by sequence model)
- Cutibacterium acnes (strain DSM 16379 / KPA171202) (Propionibacterium acnes): pheS, Phenylalanine--tRNA ligase alpha subunit (Q6A7V5; by sequence model); pheT, Phenylalanine--tRNA ligase beta subunit (Q6A7V6; by sequence model)
- Cytophaga hutchinsonii (strain ATCC 33406 / DSM 1761 / CIP 103989 / NBRC 15051 / NCIMB 9469 / D465): pheS, Phenylalanine--tRNA ligase alpha subunit (Q11Q26; by sequence model)
- Danio rerio (Zebrafish) (Brachydanio rerio): farsa, Phenylalanine--tRNA ligase alpha subunit (Q1JPX3; physiological direction left-to-right; by similarity)
- Dechloromonas aromatica (strain RCB): pheS, Phenylalanine--tRNA ligase alpha subunit (Q47CM8; by sequence model); pheT, Phenylalanine--tRNA ligase beta subunit (Q47CM9; by sequence model)
- Dehalococcoides mccartyi (strain ATCC BAA-2100 / JCM 16839 / KCTC 5957 / BAV1): pheS, Phenylalanine--tRNA ligase alpha subunit (A5FS95; by sequence model)
- Dehalococcoides mccartyi (strain ATCC BAA-2266 / KCTC 15142 / 195) (Dehalococcoides ethenogenes (strain 195)): pheT, Phenylalanine--tRNA ligase beta subunit (Q3Z9I7; by sequence model); pheS, Phenylalanine--tRNA ligase alpha subunit (Q3Z9I8; by sequence model)
- Dehalococcoides mccartyi (strain CBDB1): pheT, Phenylalanine--tRNA ligase beta subunit (Q3ZZD2; by sequence model); pheS, Phenylalanine--tRNA ligase alpha subunit (Q3ZZD3; by sequence model)
- Deinococcus deserti (strain DSM 17065 / CIP 109153 / LMG 22923 / VCD115): pheS, Phenylalanine--tRNA ligase alpha subunit (C1CYT5; by sequence model)
- Deinococcus geothermalis (strain DSM 11300 / CIP 105573 / AG-3a): pheS, Phenylalanine--tRNA ligase alpha subunit (Q1J1V8; by sequence model)
- Deinococcus radiodurans (strain ATCC 13939 / DSM 20539 / JCM 16871 / CCUG 27074 / LMG 4051 / NBRC 15346 / NCIMB 9279 / VKM B-1422 / R1): pheT, Phenylalanine--tRNA ligase beta subunit (Q9RRX5); pheS, Phenylalanine--tRNA ligase alpha subunit (Q9RRX8)
- Delftia acidovorans (strain DSM 14801 / SPH-1): pheS, Phenylalanine--tRNA ligase alpha subunit (A9C3D0; by sequence model)
- Desulfatibacillum aliphaticivorans: pheS, Phenylalanine--tRNA ligase alpha subunit (B8FFU3; by sequence model)
- Desulfitobacterium hafniense (strain DSM 10664 / DCB-2): pheS, Phenylalanine--tRNA ligase alpha subunit (B8G0L8; by sequence model)
- Desulfitobacterium hafniense (strain Y51): pheS, Phenylalanine--tRNA ligase alpha subunit (Q251I2; by sequence model)
- Desulforamulus reducens (strain ATCC BAA-1160 / DSM 100696 / MI-1) (Desulfotomaculum reducens): pheS, Phenylalanine--tRNA ligase alpha subunit (A4J4Z4; by sequence model)
- Desulforudis audaxviator (strain MP104C): pheS, Phenylalanine--tRNA ligase alpha subunit (B1I4I5; by sequence model)
- Desulfosudis oleivorans (strain DSM 6200 / JCM 39069 / Hxd3) (Desulfococcus oleovorans): pheS, Phenylalanine--tRNA ligase alpha subunit (A8ZZ70; by sequence model)
- Desulfotalea psychrophila (strain LSv54 / DSM 12343): pheS, Phenylalanine--tRNA ligase alpha subunit (Q6ANC1; by sequence model); pheT, Phenylalanine--tRNA ligase beta subunit (Q6ANC2; by sequence model)
- Desulfovibrio desulfuricans (strain ATCC 27774 / DSM 6949 / MB): pheS, Phenylalanine--tRNA ligase alpha subunit (B8J4E0; by sequence model)
- Dickeya dadantii (strain 3937) (Erwinia chrysanthemi (strain 3937)): pheT, Phenylalanine--tRNA ligase beta subunit (P37984)
- Dictyoglomus thermophilum (strain ATCC 35947 / DSM 3960 / H-6-12): pheS, Phenylalanine--tRNA ligase alpha subunit (B5YER5; by sequence model)
- Dictyoglomus turgidum (strain DSM 6724 / Z-1310): pheS, Phenylalanine--tRNA ligase alpha subunit (B8E0D9; by sequence model)
- Dictyostelium discoideum (Social amoeba): phesA, Phenylalanine--tRNA ligase alpha subunit (Q54KS8); phesB, Phenylalanine--tRNA ligase beta subunit (Q550D2); mpheS, Phenylalanine--tRNA ligase, mitochondrial (Q86A68)
- Dinoroseobacter shibae (strain DSM 16493 / NCIMB 14021 / DFL 12): pheS, Phenylalanine--tRNA ligase alpha subunit (A8LLH4; by sequence model)
- Ectopseudomonas mendocina (strain ymp) (Pseudomonas mendocina): pheS, Phenylalanine--tRNA ligase alpha subunit (A4XTS5; by sequence model)
- Edwardsiella ictaluri (strain 93-146): pheS, Phenylalanine--tRNA ligase alpha subunit (C5B850; by sequence model)
- Ehrlichia canis (strain Jake): pheT, Phenylalanine--tRNA ligase beta subunit (Q3YRN4; by sequence model); pheS, Phenylalanine--tRNA ligase alpha subunit (Q3YSX1; by sequence model)
- Ehrlichia chaffeensis (strain ATCC CRL-10679 / Arkansas): pheS, Phenylalanine--tRNA ligase alpha subunit (Q2GHR3; by sequence model)
- Ehrlichia ruminantium (strain Gardel): pheT, Phenylalanine--tRNA ligase beta subunit (Q5FFS3; by sequence model); pheS, Phenylalanine--tRNA ligase alpha subunit (Q5FH45; by sequence model)
- Ehrlichia ruminantium (strain Welgevonden): pheT, Phenylalanine--tRNA ligase beta subunit (Q5HAU7; by sequence model); pheS, Phenylalanine--tRNA ligase alpha subunit (Q5HC40; by sequence model)
- Encephalitozoon cuniculi (strain GB-M1) (Microsporidian parasite): ECU07_1660, Probable phenylalanine--tRNA ligase alpha subunit (Q8SRG9); ECU04_0900, Probable phenylalanine--tRNA ligase beta subunit (Q8SS40)
- Enterobacter sp. (strain 638): pheS, Phenylalanine--tRNA ligase alpha subunit (A4W9M7; by sequence model)
- Enterococcus faecalis (strain ATCC 700802 / V583): pheT, Phenylalanine--tRNA ligase beta subunit (Q836J5; by sequence model); pheS, Phenylalanine--tRNA ligase alpha subunit (Q836J6; by sequence model)
- Enterocytozoon bieneusi (strain H348) (Microsporidian parasite): EBI_21956, Probable phenylalanine--tRNA ligase beta subunit (A9CS50); EBI_22775, Probable phenylalanine--tRNA ligase alpha subunit (B7XI98)
- Erwinia tasmaniensis (strain DSM 17950 / CFBP 7177 / CIP 109463 / NCPPB 4357 / Et1/99): pheS, Phenylalanine--tRNA ligase alpha subunit (B2VEL4; by sequence model)
- Erythrobacter litoralis (strain HTCC2594): pheS, Phenylalanine--tRNA ligase alpha subunit (Q2N631; by sequence model)
- Escherichia coli (strain 55989 / EAEC): pheS, Phenylalanine--tRNA ligase alpha subunit (B7L6I7; by sequence model)
- Escherichia coli (strain ATCC 8739 / DSM 1576 / NBRC 3972 / NCIMB 8545 / WDCM 00012 / Crooks): pheS, Phenylalanine--tRNA ligase alpha subunit (B1IPL3; by sequence model)
- Escherichia coli (strain K12 / DH10B): pheS, Phenylalanine--tRNA ligase alpha subunit (B1XG21; by sequence model)
- Escherichia coli (strain K12 / MC4100 / BW2952): pheS, Phenylalanine--tRNA ligase alpha subunit (C4ZYH6; by sequence model)
- Escherichia coli (strain K12): pheT, Phenylalanine--tRNA ligase beta subunit (P07395); pheS, Phenylalanine--tRNA ligase alpha subunit (P08312)
- Escherichia coli (strain SE11): pheS, Phenylalanine--tRNA ligase alpha subunit (B6I8Q7; by sequence model)
- Escherichia coli (strain SMS-3-5 / SECEC): pheS, Phenylalanine--tRNA ligase alpha subunit (B1LE16; by sequence model)
- Escherichia coli O127:H6 (strain E2348/69 / EPEC): pheS, Phenylalanine--tRNA ligase alpha subunit (B7US97; by sequence model)
- Escherichia coli O139:H28 (strain E24377A / ETEC): pheS, Phenylalanine--tRNA ligase alpha subunit (A7ZMI2; by sequence model)
- Escherichia coli O157:H7: pheS, Phenylalanine--tRNA ligase alpha subunit (P67037; by sequence model); pheT, Phenylalanine--tRNA ligase beta subunit (Q8XE32; by sequence model)
- Escherichia coli O157:H7 (strain EC4115 / EHEC): pheS, Phenylalanine--tRNA ligase alpha subunit (B5YQ02; by sequence model)
- Escherichia coli O17:K52:H18 (strain UMN026 / ExPEC): pheS, Phenylalanine--tRNA ligase alpha subunit (B7N552; by sequence model)
- Escherichia coli O45:K1 (strain S88 / ExPEC): pheS, Phenylalanine--tRNA ligase alpha subunit (B7MAS5; by sequence model)
- Escherichia coli O6:H1 (strain CFT073 / ATCC 700928 / UPEC): pheT, Phenylalanine--tRNA ligase beta subunit (P59664); pheS, Phenylalanine--tRNA ligase alpha subunit (P67036; by sequence model)
- Escherichia coli O6:K15:H31 (strain 536 / UPEC): pheS, Phenylalanine--tRNA ligase alpha subunit (Q0THB4; by sequence model)
- Escherichia coli O7:K1 (strain IAI39 / ExPEC): pheS, Phenylalanine--tRNA ligase alpha subunit (B7NT62; by sequence model)
- Escherichia coli O8 (strain IAI1): pheS, Phenylalanine--tRNA ligase alpha subunit (B7M1C3; by sequence model)
- Escherichia coli O81 (strain ED1a): pheS, Phenylalanine--tRNA ligase alpha subunit (B7MVJ3; by sequence model)
- Escherichia coli O9:H4 (strain HS): pheS, Phenylalanine--tRNA ligase alpha subunit (A8A0Q6; by sequence model)
- Escherichia fergusonii (strain ATCC 35469 / DSM 13698 / CCUG 18766 / IAM 14443 / JCM 21226 / LMG 7866 / NBRC 102419 / NCTC 12128 / CDC 0568-73): pheS, Phenylalanine--tRNA ligase alpha subunit (B7LQ75; by sequence model)
- Exiguobacterium artemiae (strain DSM 17290 / CCUG 55495 / CIP 109462 / JCM 13490 / 255-15) (Exiguobacterium sibiricum): pheS, Phenylalanine--tRNA ligase alpha subunit (B1YJZ8; by sequence model)
- Exiguobacterium sp. (strain ATCC BAA-1283 / AT1b): pheS, Phenylalanine--tRNA ligase alpha subunit (C4L450; by sequence model)
- Fervidobacterium nodosum (strain ATCC 35602 / DSM 5306 / Rt17-B1): pheS, Phenylalanine--tRNA ligase alpha subunit (A7HLU6; by sequence model)
- Flavobacterium johnsoniae (strain ATCC 17061 / DSM 2064 / JCM 8514 / BCRC 14874 / CCUG 350202 / NBRC 14942 / NCIMB 11054 / UW101) (Cytophaga johnsonae): pheS, Phenylalanine--tRNA ligase alpha subunit (A5FLW1; by sequence model)
- Flavobacterium psychrophilum (strain ATCC 49511 / DSM 21280 / CIP 103535 / JIP02/86): pheS, Phenylalanine--tRNA ligase alpha subunit (A6GVW9; by sequence model)
- Francisella philomiragia subsp. philomiragia (strain ATCC 25017 / CCUG 19701 / FSC 153 / O#319-036): pheS, Phenylalanine--tRNA ligase alpha subunit (B0U0C4; by sequence model)
- Francisella tularensis subsp. holarctica (strain FTNF002-00 / FTA): pheS, Phenylalanine--tRNA ligase alpha subunit (A7NCN7; by sequence model)
- Francisella tularensis subsp. holarctica (strain LVS): pheS, Phenylalanine--tRNA ligase alpha subunit (Q2A322; by sequence model)
- Francisella tularensis subsp. holarctica (strain OSU18): pheS, Phenylalanine--tRNA ligase alpha subunit (Q0BLJ8; by sequence model)
- Francisella tularensis subsp. mediasiatica (strain FSC147): pheS, Phenylalanine--tRNA ligase alpha subunit (B2SGL8; by sequence model)
- Francisella tularensis subsp. novicida (strain ATCC 15482 / CCUG 33449 / U112): pheS, Phenylalanine--tRNA ligase alpha subunit (A0Q6A6; by sequence model)
- Francisella tularensis subsp. tularensis (strain FSC 198): pheS, Phenylalanine--tRNA ligase alpha subunit (Q14HK5; by sequence model)
- Francisella tularensis subsp. tularensis (strain SCHU S4 / Schu 4): pheS, Phenylalanine--tRNA ligase alpha subunit (Q5NG53; by sequence model); pheT, Phenylalanine--tRNA ligase beta subunit (Q5NG54; by sequence model)
- Francisella tularensis subsp. tularensis (strain WY96-3418): pheS, Phenylalanine--tRNA ligase alpha subunit (A4IXV3; by sequence model)
- Fusobacterium nucleatum subsp. nucleatum (strain ATCC 25586 / DSM 15643 / BCRC 10681 / CIP 101130 / JCM 8532 / KCTC 2640 / LMG 13131 / VPI 4355): pheS, Phenylalanine--tRNA ligase alpha subunit (Q8RHB4; by sequence model); pheT, Phenylalanine--tRNA ligase beta subunit (Q8RHB5; by sequence model)
- Gallus gallus (Chicken): FARSA, Phenylalanine--tRNA ligase alpha subunit (Q5ZJQ2; physiological direction left-to-right; by similarity)
- Gemmatimonas aurantiaca (strain DSM 14586 / JCM 11422 / NBRC 100505 / T-27): pheS, Phenylalanine--tRNA ligase alpha subunit (C1A492; by sequence model)
- Geobacillus kaustophilus (strain HTA426): pheS, Phenylalanine--tRNA ligase alpha subunit (Q5KWE4; by sequence model); pheT, Phenylalanine--tRNA ligase beta subunit (Q5KWE5; by sequence model)
- Geobacillus sp. (strain WCH70): pheS, Phenylalanine--tRNA ligase alpha subunit (C5D627; by sequence model)
- Geobacillus thermodenitrificans (strain NG80-2): pheS, Phenylalanine--tRNA ligase alpha subunit (A4IRM4; by sequence model)
- Geobacter metallireducens (strain ATCC 53774 / DSM 7210 / GS-15): pheT, Phenylalanine--tRNA ligase beta subunit (Q39VS4; by sequence model); pheS, Phenylalanine--tRNA ligase alpha subunit (Q39VS5; by sequence model)
- Geobacter sp. (strain M21): pheS, Phenylalanine--tRNA ligase alpha subunit (C6DYJ1; by sequence model)
- Geobacter sulfurreducens (strain ATCC 51573 / DSM 12127 / PCA): pheT, Phenylalanine--tRNA ligase beta subunit (Q74CZ9; by sequence model); pheS, Phenylalanine--tRNA ligase alpha subunit (Q74D00; by sequence model)
- Geotalea daltonii (strain DSM 22248 / JCM 15807 / FRC-32) (Geobacter daltonii): pheS, Phenylalanine--tRNA ligase alpha subunit (B9M520; by sequence model)
- Geotalea uraniireducens (strain Rf4) (Geobacter uraniireducens): pheS, Phenylalanine--tRNA ligase alpha subunit (A5G4T3; by sequence model)
- Gillisella ampelina (strain ATCC BAA-846 / DSM 112012 / S4) (Agrobacterium vitis): pheS, Phenylalanine--tRNA ligase alpha subunit (B9JYN0; by sequence model)
- Glaesserella parasuis serovar 5 (strain SH0165) (Haemophilus parasuis): pheS, Phenylalanine--tRNA ligase alpha subunit (B8F4T5; by sequence model)
- Gloeobacter violaceus (strain ATCC 29082 / PCC 7421): pheT, Phenylalanine--tRNA ligase beta subunit (Q7NCQ2; by sequence model); pheS, Phenylalanine--tRNA ligase alpha subunit (Q7NGP0; by sequence model)
- Gluconacetobacter diazotrophicus (strain ATCC 49037 / DSM 5601 / CCUG 37298 / CIP 103539 / LMG 7603 / PAl5): pheS, Phenylalanine--tRNA ligase alpha subunit (A9H167; by sequence model)
- Gluconobacter oxydans (strain 621H) (Gluconobacter suboxydans): pheS, Phenylalanine--tRNA ligase alpha subunit (Q5FUA1; by sequence model); pheT, Phenylalanine--tRNA ligase beta subunit (Q5FUA2; by sequence model)
- Gracilaria tenuistipitata var. liui (Red alga): pheT, Phenylalanine--tRNA ligase beta subunit, chloroplastic (Q6B8Z8; by sequence model)
- Haemophilus ducreyi (strain 35000HP / ATCC 700724): pheS, Phenylalanine--tRNA ligase alpha subunit (Q7VLG2; by sequence model); pheT, Phenylalanine--tRNA ligase beta subunit (Q7VLG3; by sequence model)
- Haemophilus influenzae (strain 86-028NP): pheT, Phenylalanine--tRNA ligase beta subunit (Q4QKM3; by sequence model); pheS, Phenylalanine--tRNA ligase alpha subunit (Q4QKM4; by sequence model)
- Haemophilus influenzae (strain ATCC 51907 / DSM 11121 / KW20 / Rd): pheS, Phenylalanine--tRNA ligase alpha subunit (P43819); pheT, Phenylalanine--tRNA ligase beta subunit (P43820)
- Haemophilus influenzae (strain PittEE): pheS, Phenylalanine--tRNA ligase alpha subunit (A5UCB0; by sequence model)
- Hahella chejuensis (strain KCTC 2396): pheS, Phenylalanine--tRNA ligase alpha subunit (Q2SDJ6; by sequence model); pheT, Phenylalanine--tRNA ligase beta subunit (Q2SDJ7; by sequence model)
- Halalkalibacterium halodurans (strain ATCC BAA-125 / DSM 18197 / FERM 7344 / JCM 9153 / C-125) (Bacillus halodurans): pheS, Phenylalanine--tRNA ligase alpha subunit (Q9K895); pheT, Phenylalanine--tRNA ligase beta subunit (Q9K896)
- Haloarcula marismortui (strain ATCC 43049 / DSM 3752 / JCM 8966 / VKM B-1809) (Halobacterium marismortui): pheT, Phenylalanine--tRNA ligase beta subunit (Q5UYF3; by sequence model)
- Halobacterium salinarum (strain ATCC 29341 / DSM 671 / R1): pheS, Phenylalanine--tRNA ligase alpha subunit (B0R806; by sequence model); pheT, Phenylalanine--tRNA ligase beta subunit (B0R807; by sequence model)
- Halobacterium salinarum (strain ATCC 700922 / JCM 11081 / NRC-1) (Halobacterium halobium): pheT, Phenylalanine--tRNA ligase beta subunit (Q9HMK3; by sequence model); pheS, Phenylalanine--tRNA ligase alpha subunit (Q9HMK4; by sequence model)
- Halorubrum lacusprofundi (strain ATCC 49239 / DSM 5036 / JCM 8891 / ACAM 34): pheT, Phenylalanine--tRNA ligase beta subunit (B9LU47; by sequence model)
- Hamiltonella defensa subsp. Acyrthosiphon pisum (strain 5AT): pheS, Phenylalanine--tRNA ligase alpha subunit (C4K781; by sequence model)
- Helicobacter acinonychis (strain Sheeba): pheS, Phenylalanine--tRNA ligase alpha subunit (Q17YI4; by sequence model)
- Helicobacter hepaticus (strain ATCC 51449 / 3B1): pheS, Phenylalanine--tRNA ligase alpha subunit (Q7VK64; by sequence model); pheT, Phenylalanine--tRNA ligase beta subunit (Q7VK65; by sequence model)
- Helicobacter pylori (strain ATCC 700392 / 26695) (Campylobacter pylori): pheT, Phenylalanine--tRNA ligase beta subunit (P56145); pheS, Phenylalanine--tRNA ligase alpha subunit (P56146)
- Helicobacter pylori (strain DSM 105292 / G27): pheS, Phenylalanine--tRNA ligase alpha subunit (B5Z848; by sequence model)
- Helicobacter pylori (strain HPAG1): pheS, Phenylalanine--tRNA ligase alpha subunit (Q1CSL6; by sequence model)
- Helicobacter pylori (strain J99 / ATCC 700824) (Campylobacter pylori J99): pheT, Phenylalanine--tRNA ligase beta subunit (Q9ZKF8); pheS, Phenylalanine--tRNA ligase alpha subunit (Q9ZKF9)
- Helicobacter pylori (strain P12): pheS, Phenylalanine--tRNA ligase alpha subunit (B6JMP1; by sequence model)
- Helicobacter pylori (strain Shi470): pheS, Phenylalanine--tRNA ligase alpha subunit (B2UUF7; by sequence model)
- Heliobacterium modesticaldum (strain ATCC 51547 / Ice1): pheS, Phenylalanine--tRNA ligase alpha subunit (B0TEV9; by sequence model)
- Herminiimonas arsenicoxydans: pheS, Phenylalanine--tRNA ligase alpha subunit (A4G615; by sequence model)
- Herpetosiphon aurantiacus (strain ATCC 23779 / DSM 785 / 114-95): pheS, Phenylalanine--tRNA ligase alpha subunit (A9B8B9; by sequence model)
- Histophilus somni (strain 129Pt) (Haemophilus somnus): pheS, Phenylalanine--tRNA ligase alpha subunit (Q0I3K7; by sequence model)
- Histophilus somni (strain 2336) (Haemophilus somnus): pheS, Phenylalanine--tRNA ligase alpha subunit (B0UU57; by sequence model)
- Hydrogenovibrio crunogenus (strain DSM 25203 / XCL-2) (Thiomicrospira crunogena): pheS, Phenylalanine--tRNA ligase alpha subunit (Q31F18; by sequence model); pheT, Phenylalanine--tRNA ligase beta subunit (Q31F19; by sequence model)
- Hyphomonas neptunium (strain ATCC 15444): pheS, Phenylalanine--tRNA ligase alpha subunit (Q0C530; by sequence model)
- Idiomarina loihiensis (strain ATCC BAA-735 / DSM 15497 / L2-TR): pheS, Phenylalanine--tRNA ligase alpha subunit (Q5QXL7; by sequence model); pheT, Phenylalanine--tRNA ligase beta subunit (Q5QXL8; by sequence model)
- Jannaschia sp. (strain CCS1): pheS, Phenylalanine--tRNA ligase alpha subunit (Q28V93; by sequence model)
- Janthinobacterium sp. (strain Marseille) (Minibacterium massiliensis): pheS, Phenylalanine--tRNA ligase alpha subunit (A6SY34; by sequence model)
- Karelsulcia muelleri (strain GWSS) (Sulcia muelleri): pheS, Phenylalanine--tRNA ligase alpha subunit (A8Z6A5; by sequence model)
- Klebsiella pneumoniae subsp. pneumoniae (strain ATCC 700721 / MGH 78578): pheS, Phenylalanine--tRNA ligase alpha subunit (A6TAI3; by sequence model)
- Klebsiella variicola (strain 342) (Klebsiella pneumoniae): pheS, Phenylalanine--tRNA ligase alpha subunit (B5XQD0; by sequence model)
- Korarchaeum cryptofilum (strain OPF8): pheT, Phenylalanine--tRNA ligase beta subunit (B1L7C0; by sequence model)
- Lachnoclostridium phytofermentans (strain ATCC 700394 / DSM 18823 / ISDg) (Clostridium phytofermentans): pheS, Phenylalanine--tRNA ligase alpha subunit (A9KHY1; by sequence model)
- Lacticaseibacillus casei (strain BL23) (Lactobacillus casei): pheS, Phenylalanine--tRNA ligase alpha subunit (B3WF19; by sequence model)
- Lacticaseibacillus paracasei (strain ATCC 334 / BCRC 17002 / CCUG 31169 / CIP 107868 / KCTC 3260 / NRRL B-441) (Lactobacillus paracasei): pheS, Phenylalanine--tRNA ligase alpha subunit (Q038C7; by sequence model)
- Lactiplantibacillus plantarum (strain ATCC BAA-793 / NCIMB 8826 / WCFS1) (Lactobacillus plantarum): pheT, Phenylalanine--tRNA ligase beta subunit (Q88WR2; by sequence model); pheS, Phenylalanine--tRNA ligase alpha subunit (Q88WR3; by sequence model)
- Lactobacillus acidophilus (strain ATCC 700396 / NCK56 / N2 / NCFM): pheS, Phenylalanine--tRNA ligase alpha subunit (Q5FIY6; by sequence model); pheT, Phenylalanine--tRNA ligase beta subunit (Q5FIY7; by sequence model)
- Lactobacillus delbrueckii subsp. bulgaricus (strain ATCC 11842 / DSM 20081 / BCRC 10696 / JCM 1002 / NBRC 13953 / NCIMB 11778 / NCTC 12712 / WDCM 00102 / Lb 14): pheS, Phenylalanine--tRNA ligase alpha subunit (Q1G9C7; by sequence model)
- Lactobacillus gasseri (strain ATCC 33323 / DSM 20243 / BCRC 14619 / CIP 102991 / JCM 1131 / KCTC 3163 / NCIMB 11718 / NCTC 13722 / AM63): pheS, Phenylalanine--tRNA ligase alpha subunit (Q041W8; by sequence model)
- Lactobacillus helveticus (strain DPC 4571): pheS, Phenylalanine--tRNA ligase alpha subunit (A8YWB7; by sequence model)
- Lactobacillus johnsonii (strain CNCM I-12250 / La1 / NCC 533): pheS, Phenylalanine--tRNA ligase alpha subunit (Q74IE1; by sequence model); pheT, Phenylalanine--tRNA ligase beta subunit (Q74IE2; by sequence model)
- Lactococcus lactis subsp. cremoris (strain MG1363): pheS, Phenylalanine--tRNA ligase alpha subunit (A2RN75; by sequence model)
- Lactococcus lactis subsp. cremoris (strain SK11): pheS, Phenylalanine--tRNA ligase alpha subunit (Q02WL3; by sequence model)
- Lactococcus lactis subsp. lactis (strain IL1403) (Streptococcus lactis): pheS, Phenylalanine--tRNA ligase alpha subunit (Q9CEB4; by sequence model); pheT, Phenylalanine--tRNA ligase beta subunit (Q9CEB5; by sequence model)
- Laribacter hongkongensis (strain HLHK9): pheS, Phenylalanine--tRNA ligase alpha subunit (C1DDA2; by sequence model)
- Latilactobacillus sakei subsp. sakei (strain 23K) (Lactobacillus sakei subsp. sakei): pheS, Phenylalanine--tRNA ligase alpha subunit (Q38VV3; by sequence model); pheT, Phenylalanine--tRNA ligase beta subunit (Q38VV4; by sequence model)
- Lawsonia intracellularis (strain PHE/MN1-00): pheS, Phenylalanine--tRNA ligase alpha subunit (Q1MRV5; by sequence model)
- Legionella pneumophila (strain Corby): pheS, Phenylalanine--tRNA ligase alpha subunit (A5IAL3; by sequence model)
- Legionella pneumophila (strain Lens): pheS, Phenylalanine--tRNA ligase alpha subunit (Q5WT86; by sequence model); pheT, Phenylalanine--tRNA ligase beta subunit (Q5WT87; by sequence model)
- Legionella pneumophila (strain Paris): pheS, Phenylalanine--tRNA ligase alpha subunit (Q5X1H7; by sequence model); pheT, Phenylalanine--tRNA ligase beta subunit (Q5X1H8; by sequence model)
- Legionella pneumophila subsp. pneumophila (strain Philadelphia 1 / ATCC 33152 / DSM 7513): pheS, Phenylalanine--tRNA ligase alpha subunit (Q5ZS08; by sequence model); pheT, Phenylalanine--tRNA ligase beta subunit (Q5ZS09; by sequence model)
- Leifsonia xyli subsp. xyli (strain CTCB07): pheT, Phenylalanine--tRNA ligase beta subunit (Q6AGD6; by sequence model); pheS, Phenylalanine--tRNA ligase alpha subunit (Q6AGD7; by sequence model)
- Leptospira biflexa serovar Patoc (strain Patoc 1 / ATCC 23582 / Paris): pheS, Phenylalanine--tRNA ligase alpha subunit (B0SJ52; by sequence model); pheT, Phenylalanine--tRNA ligase beta subunit (B0SJF2; by sequence model)
- Leptospira biflexa serovar Patoc (strain Patoc 1 / Ames): pheT, Phenylalanine--tRNA ligase beta subunit (B0SAR6; by sequence model); pheS, Phenylalanine--tRNA ligase alpha subunit (B0SBK8; by sequence model)
- Leptospira borgpetersenii serovar Hardjo-bovis (strain JB197): pheS, Phenylalanine--tRNA ligase alpha subunit (Q04P74; by sequence model); pheT, Phenylalanine--tRNA ligase beta subunit (Q04VV0; by sequence model)
- Leptospira borgpetersenii serovar Hardjo-bovis (strain L550): pheT, Phenylalanine--tRNA ligase beta subunit (Q04XL9; by sequence model); pheS, Phenylalanine--tRNA ligase alpha subunit (Q056G0; by sequence model)
- Leptospira interrogans serogroup Icterohaemorrhagiae serovar Lai (strain 56601): pheS, Phenylalanine--tRNA ligase alpha subunit (Q8EYR3; by sequence model); pheT, Phenylalanine--tRNA ligase beta subunit (Q8EZ26; by sequence model)
- Leptospira interrogans serogroup Icterohaemorrhagiae serovar copenhageni (strain Fiocruz L1-130): pheS, Phenylalanine--tRNA ligase alpha subunit (Q72M80; by sequence model); pheT, Phenylalanine--tRNA ligase beta subunit (Q72MG8; by sequence model)
- Leptothrix cholodnii (strain ATCC 51168 / LMG 8142 / SP-6) (Leptothrix discophora (strain SP-6)): pheS, Phenylalanine--tRNA ligase alpha subunit (B1XYZ7; by sequence model)
- Leuconostoc citreum (strain KM20): pheS, Phenylalanine--tRNA ligase alpha subunit (B1MXE0; by sequence model)
- Levilactobacillus brevis (strain ATCC 367 / BCRC 12310 / CIP 105137 / JCM 1170 / LMG 11437 / NCIMB 947 / NCTC 947) (Lactobacillus brevis): pheS, Phenylalanine--tRNA ligase alpha subunit (Q03RM9; by sequence model)
- Ligilactobacillus salivarius (strain UCC118) (Lactobacillus salivarius): pheS, Phenylalanine--tRNA ligase alpha subunit (Q1WTY9; by sequence model)
- Limosilactobacillus reuteri (strain DSM 20016) (Lactobacillus reuteri): pheS, Phenylalanine--tRNA ligase alpha subunit (A5VKV1; by sequence model)
- Limosilactobacillus reuteri subsp. reuteri (strain JCM 1112) (Lactobacillus reuteri): pheS, Phenylalanine--tRNA ligase alpha subunit (B2G885; by sequence model)
- Listeria innocua serovar 6a (strain ATCC BAA-680 / CLIP 11262): pheT, Phenylalanine--tRNA ligase beta subunit (Q92CI6; by sequence model); pheS, Phenylalanine--tRNA ligase alpha subunit (Q92CI7; by sequence model)
- Listeria monocytogenes serotype 4a (strain HCC23): pheS, Phenylalanine--tRNA ligase alpha subunit (B8DI11; by sequence model)
- Listeria monocytogenes serotype 4b (strain CLIP80459): pheS, Phenylalanine--tRNA ligase alpha subunit (C1L2C6; by sequence model)
- Listeria monocytogenes serotype 4b (strain F2365): pheT, Phenylalanine--tRNA ligase beta subunit (Q720K7; by sequence model); pheS, Phenylalanine--tRNA ligase alpha subunit (Q720K8; by sequence model)
- Listeria monocytogenes serovar 1/2a (strain ATCC BAA-679 / EGD-e): pheT, Phenylalanine--tRNA ligase beta subunit (Q8Y7Q1; by sequence model); pheS, Phenylalanine--tRNA ligase alpha subunit (Q8Y7Q2; by sequence model)
- Listeria welshimeri serovar 6b (strain ATCC 35897 / DSM 20650 / CCUG 15529 / CIP 8149 / NCTC 11857 / SLCC 5334 / V8): pheS, Phenylalanine--tRNA ligase alpha subunit (A0AHW2; by sequence model)
- Lysinibacillus sphaericus (strain C3-41): pheS, Phenylalanine--tRNA ligase alpha subunit (B1HWA2; by sequence model)
- Macrococcoides caseolyticum (strain JCSC5402) (Macrococcus caseolyticus): pheS, Phenylalanine--tRNA ligase alpha subunit (B9E766; by sequence model)
- Magnetococcus marinus (strain ATCC BAA-1437 / JCM 17883 / MC-1): pheS, Phenylalanine--tRNA ligase alpha subunit (A0L4K0; by sequence model)
- Malacoplasma penetrans (strain HF-2) (Mycoplasma penetrans): pheS, Phenylalanine--tRNA ligase alpha subunit (Q8EUJ8; by sequence model); pheT, Phenylalanine--tRNA ligase beta subunit (Q8EUJ9; by sequence model)
- Mannheimia succiniciproducens (strain KCTC 0769BP / MBEL55E): pheS, Phenylalanine--tRNA ligase alpha subunit (Q65TL2; by sequence model); pheT, Phenylalanine--tRNA ligase beta subunit (Q65TL3; by sequence model)
- Marinobacter nauticus (strain ATCC 700491 / DSM 11845 / VT8) (Marinobacter aquaeolei): pheS, Phenylalanine--tRNA ligase alpha subunit (A1U2B9; by sequence model)
- Marinomonas sp. (strain MWYL1): pheS, Phenylalanine--tRNA ligase alpha subunit (A6VYH7; by sequence model)
- Mesomycoplasma hyopneumoniae (strain 232) (Mycoplasma hyopneumoniae): pheT, Phenylalanine--tRNA ligase beta subunit (Q601U6; by sequence model)
- Mesomycoplasma hyopneumoniae (strain 7448) (Mycoplasma hyopneumoniae): pheT, Phenylalanine--tRNA ligase beta subunit (Q4A891; by sequence model)
- Mesomycoplasma hyopneumoniae (strain J / ATCC 25934 / NCTC 10110) (Mycoplasma hyopneumoniae): pheT, Phenylalanine--tRNA ligase beta subunit (Q4AA64; by sequence model)
- Mesoplasma florum (strain ATCC 33453 / NBRC 100688 / NCTC 11704 / L1) (Acholeplasma florum): pheS, Phenylalanine--tRNA ligase alpha subunit (Q6F165; by sequence model); pheT, Phenylalanine--tRNA ligase beta subunit (Q6F166; by sequence model)
- Mesorhizobium japonicum (strain LMG 29417 / CECT 9101 / MAFF 303099) (Mesorhizobium loti (strain MAFF 303099)): pheS, Phenylalanine--tRNA ligase alpha subunit (Q98CP9; by sequence model); pheT, Phenylalanine--tRNA ligase beta subunit (Q98CQ1; by sequence model)
